Regulon: gcvA regulon
Organism: Escherichia coli str. K-12 substr. MG1655
Source: Abasy Atlas
Regulator gene: b2808, DNA-binding transcriptional dual regulator GcvA

Activated targets (1):
- b4443, ncRNA: strong evidence

Repressed targets (1):
- gcvA (b2808), GcvA DNA-binding transcriptional dual regulator: strong evidence

Targets with both effects (3):
- gcvH (b2904), glycine cleavage system H protein: strong evidence
- gcvP (b2903), glycine decarboxylase: strong evidence
- gcvT (b2905), aminomethyltransferase: strong evidence
